sh3kbp1 (ZFIN:ZDB-GENE-091204-186)
GO-CAM causal activity model. Organism: Danio rerio.

Annotated activities:
- sh3kbp1 acts causally upstream of or within blood vessel lumenization [mutant phenotype: PMID 23539215]